Reaction: adenosine 3',5'-bisphosphate + (Gal)2(S)1(Cer)1 = 3'-phosphoadenylyl sulfate + Ga2-Cer
Not balanced or not checked.

The same reaction in each source database:
- ModelSEED: 3-phosphoadenylylsulfate + Ga2-Cer = Adenosine 3-5-bisphosphate + (Gal)2(S)1(Cer)1

Names: 3'-phosphoadenylyl-sulfate:galactosylceramide 3'-sulfotransferase

Source identifiers: ModelSEED rxn39610
MetaNetX MNXR183074
